Rethinking photosensitization in therapy and sun protection
Rethinking photosensitization in therapy and sun protection. Erick L. Bastos, et al. Chem Sci. 2026 May 14;17(26). PMC13232635, F5

Organelle-specific photodamage and regulated cell death pathways. (Left) Mitochondrial targeting: an absorber at the inner mitochondrial membrane initiates cardiolipin (CL) peroxidation, either directly through singlet oxygen (Type II/PS) or through radical chain propagation along neighboring polyunsaturated CL acyl chains (PI/PCI). In both cases, partially oxidized CL triggers a biological amplification cascade in which cytochrome c acquires CL-specific peroxidase activity, expanding the pool of oxidized CL beyond the absorber's stoichiometric capacity. Consequences include cristae remodeling, cytochrome c release (apoptosis via apoptosome and caspase cascade), and iron liberation from Fe–S clusters (ferroptosis via Fenton chemistry). (Center) Lysosomal targeting: lysosomal membrane permeabilization releases cathepsins, which amplify mitochondrial damage via Bid cleavage and impair autophagic flux, preventing clearance of damaged organelles and producing irreversible cell death. (Right) Dual-organelle targeting engages apoptosis and ferroptosis, and can trigger pyroptosis (through caspase-3/GSDME cleavage or NLRP3 inflammasome activation) while eliminating autophagic rescue capacity. Release of IL-1β and IL-18 amplifies inflammation that synergizes with the canonical immunogenic cell death signature (ER stress-driven calreticulin exposure, HMGB1 release, and ATP secretion) to prime systemic anti-tumor immunity. Cross-organelle amplification cascades explain why dual targeting achieves potency far exceeding that of either pathway alone

Possible Homo sapiens genes, matched automatically to the figure's text: BID, FES, GSDME, NLRP3
